MTARC1 (Homo sapiens): relations recorded in Comparative Toxicogenomics Database
Pathway Commons computed the links between genes from records about chemicals. Many just mean that two genes share a chemical or a treatment in the cited papers.

MTARC1 controls consumption of N(4)-hydroxycytidine [PMID 22924387]; benzamidoxime [PMID 22924387]; sulfamethoxazole hydroxylamine [PMID 25170804]; trimethylamine N-oxide [PMID 29856598].
MTARC1 controls production of trimethylamine [PMID 29856598].
MTARC1 has its expression controlled by NOG [PMID 27188386].
MTARC1 is affected by 2,3,7,8-tetrachlorodibenzodioxine [PMID 19770486, 21632981, 21724226]; Bisphenol B [PMID 34186270]; CGP 52608 [PMID 28238834]; Copper [PMID 20971185]; N(alpha)-methyl-L-tryptophan [PMID 31054353]; NAD [PMID 29856598]; acrylamide [PMID 32763439]; aflatoxin B1 [PMID 21632981]; all-trans-retinoic acid [PMID 33167477]; azathioprine [PMID 22623647]; benzo[a]pyrene [PMID 22316170, 27901495, 32717239]; bisphenol F [PMID 34186270]; copper(II) sulfate [PMID 19549813]; cyclosporin A [PMID 19770486, 20106945, 25562108, 27989131]; diazinon [PMID 22964155]; dorsomorphin [PMID 27188386]; doxorubicin [PMID 29803840]; entinostat [PMID 26272509, 27188386]; fonofos [PMID 22847954]; glycidyl methacrylate [PMID 36641056]; hydrogen peroxide [PMID 23410634]; menadione [PMID 23410634]; nickel atom [PMID 24768652, 25583101]; paracetamol [PMID 25704631]; parathion [PMID 22847954].
MTARC1 is affected by pioglitazone [PMID 30031879]; potassium chromate [PMID 22714537]; progesterone [PMID 21540246]; quercetin [PMID 21632981]; sodium arsenite [PMID 29301061]; terbufos [PMID 22847954]; tert-butyl hydroperoxide [PMID 23410634]; thapsigargin [PMID 29453283]; valproic acid [PMID 23179753, 24383497, 24935251, 26272509, 27188386, 28001369 and 1 more].
MTARC1 is in a complex with RORA.